Hsp90aa1: innate immunity interactions
Curated in InnateDB. Organism: Mus musculus.

Hsp90aa1 interacts with Mapk3 (physical association). anti bait coimmunoprecipitation, cerebral cortex, PMID 11748628
Hsp90aa1 physically interacts with Irf3 (physical interaction). coimmunoprecipitation, macrophage, ascites, PMID 16394098
Itgb1bp2 physically interacts with Hsp90aa1 (physical interaction). coimmunoprecipitation, skeletal muscle myoblast, myoblast cell line, PMID 18474241; surface plasmon resonance, PMID 18474241; enzyme linked immunosorbent assay, PMID 18474241; pull down, PMID 23184943
KCNH2 interacts with Hsp90aa1 (physical association). anti tag coimmunoprecipitation, cardiac muscle cell, cardiac muscle, PMID 17569659
Mapk1 interacts with Hsp90aa1 (physical association). anti bait coimmunoprecipitation, cerebral cortex, PMID 11748628